Pathway: CTP biosynthesis via salvage pathway
Organism: Staphylococcus epidermidis (strain ATCC 35984 / DSM 28319 / BCRC 17069 / CCUG 31568 / BM 3577 / RP62A)

Class: Pyrimidine metabolism

Sub-pathway: CTP from cytidine
Step 1 of 3: Uridine kinase, gene udk (SERP1175), UniProt Q5HNT9, EC 2.7.1.48
  uridine + ATP = UMP + ADP + H(+) [RHEA:16825]
  cytidine + ATP = CMP + ADP + H(+) [RHEA:24674]
  Location: Cytoplasm
  Evidence for the pathway: by sequence model
